PCCB (Homo sapiens): relations recorded in HumanCyc
These relations were computed from reaction records, so a cited paper may support only one of the underlying steps.

PCCB catalyses a step that follows the step catalysed by ACAT1 [PMID 676035, 3460076, 5725512, 6765947, 8188292, 8434582 and 3 more]; ACAT2 [PMID 8434582]; ALDH6A1 [PMID 1527093, 3460076, 6765947, 8188292, 8434582, 10947204 and 2 more]; HADHB [PMID 3460076, 7639525, 8188292, 8434582, 9469587, 9819701 and 1 more]; SLC4A10 [PMID 8434582]; SLC4A5 [PMID 8434582, 11788353]; SLC4A8 [PMID 8434582, 11133997].
PCCB catalyses a step that precedes the step catalysed by ECHDC1 [PMID 8434582, 22016388].